MNXR197819: 2,3-dihydroxybenzoate 3,4-dioxygenase

Reaction: 3-carboxy-2-hydroxymuconate semialdehyde + H(+) = 2,3-dihydroxybenzoate + O2
Mass and charge balanced.
EC numbers: 1.13.11.14 (2,3-dihydroxybenzoate 3,4-dioxygenase)

The same reaction in each source database:
- MetaCyc 1.13.11.14-RXN: dioxygen + 2,3-dihydroxybenzoate => H+ + 3-carboxy-2-hydroxymuconate semialdehyde
